Pathway figure: Gene expression changes in the TGFB signaling pathway
Paper: Leptin Induces Mitosis and Activates the Canonical Wnt/β-Catenin Signaling Pathway in Neurogenic Regions of Xenopus Tadpole Brain. Melissa Cui Bender, et al. Front Endocrinol (Lausanne). 2017;8:99. PMC5421298, F6
Possible Homo sapiens genes, matched automatically to the figure's text: NOG, BMP2, BMPR2, CHRD, ZFYVE9, BMPR1A, BAMBI, SMAD1, SMURF1, SMAD7, TNF, TGFBR1, ROCK2, RHOA, SMAD2, SMAD4, PPP2CB, RPS6KB1, SKP1, RBL1, MYC, E2F4, CDKN2B, CUL1, TFDP1, CREBBP, SP1, ACVR1B, ACVR1, FST, INHBC, TGFB2, THBS1, DCN

Caption: Gene expression changes in the TGFβ signaling pathway. Shown is the Kyoto Encyclopedia of Genes and Genomes TGFβ signaling pathway with differential gene expression values plotted for genes with false discover rate <0.05. The color of each gene represents the direction of regulation (red = positive; gray = no change; green = negative). log2FC = log2 fold change. The intensity of the color is the value relative to the most highly regulated gene (log2FC = 2.6) in the entire dataset.
